Asah2, N-acylsphingosine amidohydrolase 2 (Mus musculus)

Lipid-related gene in the LIPID MAPS Proteome Database (LMP006314). Gene ID 54447. UniProt Q9JHE3.

Synonyms: AI585898
Map Location: 19 19 C3
GO function: ceramidase activity (IDA)
GO process: cell proliferation (TAS); metabolic process (IDA); response to organic substance (IEA)
GO component: membrane (IDA); mitochondrion (IDA)
Domains: Neutral/alkaline nonlysosomal ceramidase